MprA regulon
Yersinia pestis KIM, RegPrecise 3

Biological process: Multidrug resistance
Effector: 2,4-Dinitrophenol; Carbonyl cyanide m-chlorophenylhydrazone
Regulator family: MarR
Regulator locus tag: y0923
Regulog: MprA - Enterobacteriales
Regulator type: Transcription factor
Regulation mode: repressor
Size: 3 genes in 2 operons
Method: comparative genomics reconstruction; positions are relative to the first gene's start codon

Regulated operons:
Operon acrA-acrB
  Site: ATTCACGAATGTATGTACCATA at -109 (score 5.6)
  acrA (y1050): acriflavin resistance protein A
  acrB (y1049): acriflavin resistance protein B
Operon mprA
  Site: ATTAGTAACTATCGTTACTGTA at -26 (score 6.1)
  mprA (y0923): Transcriptional repressor mprA (EmrR protein)
